Organism: Homo sapiens

Ligands in cell-cell communication lists:
- FSHB (Follitropin subunit beta): listed by Baccin 2019 (via LIANA), CellCall (via LIANA), CellChatDB (via LIANA), CellChatDB v2, CellPhoneDB (via LIANA), CellPhoneDB v5, CellTalkDB, Cellinker (via LIANA), ConnectomeDB2025, Guide to Pharmacology (via LIANA), HPMR (via LIANA), LIANA consensus, LRdb, NicheNet v1, NicheNet v2, OmniPath ligrecextra, Pavlicev 2017, Qiao 2014, Ramilowski 2015, connectomeDB2020, iTALK; FSH signalling; secreted signaling; KEGG: hsa04080; ligand-receptor; secreted ligand; literature supported; stimulation; PMID 2126341, 10395410, 36720854, 15662415, 17145710, 24692546, 22802634
- CGA (Glycoprotein hormones alpha chain): listed by Baccin 2019 (via LIANA), CellCall (via LIANA), CellChatDB (via LIANA), CellChatDB v2, CellPhoneDB (via LIANA), CellTalkDB, ConnectomeDB2025, Guide to Pharmacology (via LIANA), HPMR (via LIANA), LIANA consensus, LRdb, NicheNet v1, NicheNet v2, OmniPath ligrecextra, Qiao 2014, Ramilowski 2015, iTALK; FSH signalling; secreted signaling; KEGG: hsa04080; literature supported; stimulation; PMID 30910395, 12374801, 15662415, 24692546, 2126341, 36720854, 22802634
- EGF (Pro-epidermal growth factor): listed by CellTalkDB, LIANA consensus, LRdb, OmniPath ligrecextra, Ramilowski 2015, iTALK; putative; growth factor; PMID 32196115
- UBA52 (Ubiquitin-ribosomal protein eL40 fusion protein): listed by LRdb, OmniPath ligrecextra, iTALK; PMID 12960054
- CGA+FSHB: listed by CellPhoneDB v5, OmniPath ligrecextra; Signaling by Choriogonadotropin; ligand-receptor; stimulation
- ADCYAP1 (Pituitary adenylate cyclase-activating polypeptide): listed by NicheNet v1; predicted
- ADM (Pro-adrenomedullin): listed by NicheNet v1; predicted
- ADM2 (Protein ADM2): listed by NicheNet v1; predicted
- AVP (Vasopressin-neurophysin 2-copeptin): listed by NicheNet v1; predicted
- CALCA (Calcitonin gene-related peptide 1): listed by NicheNet v1; predicted
- CALCB (Calcitonin gene-related peptide 2): listed by NicheNet v1; predicted
- CRH (Corticotropin-releasing hormone): listed by NicheNet v1; predicted
- GCG (Pro-glucagon): listed by NicheNet v1; predicted
- GHRH (Somatoliberin): listed by NicheNet v1; predicted
- GIP (Gastric inhibitory polypeptide): listed by NicheNet v1; predicted
- IAPP (Islet amyloid polypeptide): listed by NicheNet v1; predicted
- INSL3 (Insulin-like 3): listed by NicheNet v1; predicted
- LHB (Lutropin subunit beta): listed by NicheNet v1; predicted
- NPS (Neuropeptide S): listed by NicheNet v1; predicted
- POMC (Pro-opiomelanocortin): listed by NicheNet v1; predicted
- PTH (Parathyroid hormone): listed by NicheNet v1; predicted
- PTH2 (Tuberoinfundibular peptide of 39 residues): listed by NicheNet v1; predicted
- PTHLH (Parathyroid hormone-related protein): listed by NicheNet v1; predicted
- RLN1 (Prorelaxin H1): listed by NicheNet v1; predicted
- RLN2 (Prorelaxin H2): listed by NicheNet v1; predicted
- RLN3 (Relaxin-3): listed by NicheNet v1; predicted
- SCT (Secretin): listed by NicheNet v1; predicted
- TSHB (Thyrotropin subunit beta): listed by NicheNet v1; predicted
- VIP (VIP peptides): listed by NicheNet v1; predicted

Receptor: FSHR
Protein name: Follicle-stimulating hormone receptor